Irbesartan and trichlormethiazide
KEGG drug D10480
Also called: Irtra (TN)

Properties:
* Component: Irbesartan, Trichlormethiazide

Efficacy:
* Antihypertensive

Metabolism:
* Enzyme: CYP2C9, UGT

Class:
* Cardiovascular agent
* DG01925  Renin-angiotensin system inhibitor
* DG03231  Antihypertensive
* Metabolizing enzyme substrate
* DG01642  CYP2C9 substrate
* DG02924  UGT substrate

Classification:
* Anatomical Therapeutic Chemical (ATC) classification > C CARDIOVASCULAR SYSTEM > C09 AGENTS ACTING ON THE RENIN-ANGIOTENSIN SYSTEM > C09D ANGIOTENSIN II RECEPTOR BLOCKERS (ARBs), COMBINATIONS > C09DA Angiotensin II receptor blockers (ARBs) and diuretics > C09DA04 Irbesartan and diuretics
* Therapeutic category of drugs in Japan > 2  Agents affecting individual organs > 21  Cardiovascular agents > 214  Antihypertensives > 2149  Others
* Drug groups > Cardiovascular agent > DG01925  Renin-angiotensin system inhibitor
* Drug groups > Cardiovascular agent > DG03231  Antihypertensive
* Drug groups > Metabolizing enzyme substrate > DG01642  CYP2C9 substrate
* Drug groups > Metabolizing enzyme substrate > DG02924  UGT substrate
* Drug classes > Cardiovascular agent > DG03231  Antihypertensive
* Drug metabolizing enzymes and transporters [br08309.html] > Drug metabolizing enzymes

Comment:
* Irbesartan is metabolized via glucuronide conjugation and CYP2C9.
* Therapeutic category: 2149
* ATC code: C09DA04
* Product: D10480<JP>

Cross-references:
* PubChem: 172232573
